Organism: Homo sapiens
Category: Metabolic

## Proteins
Solute carrier organic anion transporter family member 1B1 (SLCO1B1, Q9Y6L6)

## Compounds and other labels in the diagram
Chromium; Liver

## Description
Chromium nicotinate is a drug that is not metabolized by the human body as determined by current research and biotransformer analysis. Chromium nicotinate passes through the liver and is then excreted from the body mainly through the kidney.

## References
PMID 29126136

Pathway: Chromium nicotinate Drug Metabolism (PW132192)